# 2,4-Diketo-3-deoxy-L-fuconate
KEGG compound C20781
Also called: 2,4-Didehydro-3-deoxy-L-fuconate; (5S)-5-Hydroxy-2,4-dioxohexanoate; 2,4-Diketo-3-deoxy-L-rhamnonate; 2,4-Didehydro-3-deoxy-L-rhamnonate

Properties:
* Formula: C6H8O5
* Exact mass: 160.0372
* Mol weight: 160.12

Reactions:
* 2-Dehydro-3-deoxy-L-fuconate + NAD+ <=> 2,4-Diketo-3-deoxy-L-fuconate + NADH + H+ (R10690, EC 1.1.1.434, 1.1.1.-)
* 2,4-Diketo-3-deoxy-L-fuconate + H2O <=> (S)-Lactate + Pyruvate (R10691, EC 3.7.1.26)
* 2-Dehydro-3-deoxy-L-rhamnonate + NAD+ <=> 2,4-Diketo-3-deoxy-L-fuconate + NADH + H+ (R11339, EC 1.1.1.401)

Pathways:
* Fructose and mannose metabolism (map00051)
* Metabolic pathways (map01100)
* Microbial metabolism in diverse environments (map01120)

Cross-references:
* PubChem: 254741248
